[(2->6)-alpha-D-glucosyl-(1->4)-N-acetyl-alpha-D-neuraminosyl](n) (cpd43426) in ModelSEED biochemistry

Consumed in:
- Acetyl-CoA + [(2->6)-alpha-D-glucosyl-(1->4)-N-acetyl-alpha-D-neuraminosyl](n) <=> CoA + [(2->6)-alpha-D-glucosyl-(1->4)-N,7-O-diacetyl-alpha-D-neuraminosyl](n) (rxn53980)
- Acetyl-CoA + [(2->6)-alpha-D-glucosyl-(1->4)-N-acetyl-alpha-D-neuraminosyl](n) <=> CoA + [(2->6)-alpha-D-glucosyl-(1->4)-N,O(9)-diacetyl-alpha-D-neuraminosyl](n) (rxn53981)